Organism: Severe acute respiratory syndrome coronavirus 2
Assembly: Heterohexamer

Components:
S processed chain (Spike glycoprotein, UniProt P0DTC2-PRO_0000449647), 3 copies
S processed chain (Spike glycoprotein, UniProt P0DTC2-PRO_0000449648), 3 copies

Disease: Severe acute respiratory syndrome (SARS) [EFO:0000694]: A viral respiratory infection caused by the SARS coronavirus. It is transmitted through close person-to-person contact. It is manifested with high fever, headache, dry cough and myalgias. It may progress to pneumonia and cause death.
Reactome: R-COV-9698338, R-COV-9698334, R-COV-9696883, R-COV-9696901, R-COV-9697195, R-COV-9697194, R-COV-9697197
PDB structures: 6zge, 6zgi, 6zgg, 7my3, 7jv6, 7jv4, 7jw0, 7jvc, 7jwb, 7k43, 7k4n, 7l7k, 6xf6, 7my2, 6xf5, 7n1u, 7n1w, 7n1y, 7n1v, 7n1q, 7n1x, 7n1t, 7n8h, 6x79, 6xm3, 6xm4, 6xlu, 6xm0, 6zp7, 6vsb, 6vxx, 6vyb, 6zdg, 6zp5, 6zow, 6zwv, 6xm5, 6zp1, 6xs6, 6zoy, 6zoz, 6zox, 6zp0, 6zp2, 6xr8, 6xkl, 6wpt, 7c01, 6x2b, 6x29, 6x2c, 6x2a, 6wps, 7jjj, 7kmk, 7ks9, 7l57, 7jji, 7cn9, 7kml, 6x6p, 6xra, 6z43, 7k8w, 7a29, 7k8z, 7k8s, 7k8y, 7a93, 7jzl, 7kkl, 7kkk, 7cxm, 7kec, 7kdi, 7kdg, 7ke7, 7ke4, 7ke9, 7kdh, 7kdj, 7ke6, 7ke8, 7kdk, 7kea, 7kdl, 7ad1, 7a4n, 7keb, 7cwn, 7k8u, 7k8x, 7k8v, 7k90, 7k8t, 6zb5, 6zb4, 6zxn, 7jzn, 7kni, 7df3, 7cab, 7cwu, 7dd2, 7dcx, 7dd8, 7dk7, 7dk5, 7dk4, 7dcc, 7a25, 7ddn, 7ddd, 7jwy, 7bno, 7l3n, 7kxj, 7kxk, 7bnm, 7l02, 7l06, 7l09, 7bnn, 7mjh, 7mjk, 7mjg, 7mjj, 7mkl, 7ksg, 7lcn, 7ntc, 7nta, 7b18, 7nt9, 7akd, 7m6h, 7ld1, 7cwl, 7cws, 7cwm, 7dk3, 7m6f, 7m6e, 7m6i, 7m8k, 7eb0, 7eb4, 7lyk, 7dx1, 7dwz, 7lwu, 7dx0, 7lww, 7lwv, 7lwo, 7krq, 7lws, 7lwj, 7lym, 7lyp, 7m0j, 7dx2, 7lyo, 7ljr, 7lwm, 7lyn, 7lwl, 7dx3, 7lwi, 7laa, 7czr, 7d03, 7czw, 7czt, 7czs, 7czv, 7czq, 7czy, 7d0c, 7d0d, 7czu, 7czx, 7d00, 7d0b, 7lab, 7czz, 7czp, 7ndd, 7l56, 7l58, 7e8c, 7ra8, 7r8o, 7r8m, 7p79, 7n9b, 7p7a, 7p7b, 7n9c, 7p77, 7p78, 7r8n, 7n9e, 7n01, 7mm0, 7mtc, 7mtd, 7mte, 7e3k, 7e3l, 7k9j, 7k9h, 7v7r, 7v7j, 7v7s, 7v7v, 7v7q, 7v7h, 7v78, 7v77, 7v7u, 7s0d, 7v76, 7v7n, 7v7o, 7v7t, 7v7f, 7rkv, 7v7a, 7v79, 7v8c, 7v7d, 7v7e, 7s0c, 7v7g, 7v7i, 7v7p, 7lrt, 7nd9, 7nd8, 7nd7, 7cn4, 7nd3, 7ndc, 7nd5, 7ndb, 7nd4, 7nda, 7nd6, 7cac, 7krs, 7e7d, 7lqw, 7krr, 7l2f, 7l2d, 7e7b, 7p40, 7e5r, 7m6g, 7l2e, 7lqv, 7cyp, 7kqe, 7kqb, 7ls9, 7lss, 7lwk, 7lwt, 7lyq, 7lyl, 7edf, 7eh5, 7edh, 7v2a, 7v26, 7n0h, 7dzw, 7dzy, 7dzx, 7n0g, 7rw2, 7edg, 7edi, 7n9t, 7oan, 7cwt, 7ej4, 7eaz, 7eb3, 7ej5, 7eb5
EMDB maps: EMD-22494, EMD-22492, EMD-22512, EMD-22506, EMD-22514, EMD-22659, EMD-22668, EMD-23215, EMD-24077, EMD-24124, EMD-24123, EMD-24125, EMD-24127, EMD-24126, EMD-24121, EMD-24122, EMD-22083, EMD-22255, EMD-22251, EMD-22253, EMD-11497, EMD-11173, EMD-11336, EMD-11328, EMD-11337, EMD-11333, EMD-11331, EMD-11332, EMD-11330, EMD-22301, EMD-21375, EMD-21452, EMD-21457, EMD-22256, EMD-22161, EMD-22162, EMD-21374, EMD-21865, EMD-22000, EMD-21997, EMD-22001, EMD-21999, EMD-21864, EMD-22354, EMD-22925, EMD-22352, EMD-30419, EMD-22926, EMD-23016, EMD-11068, EMD-22733, EMD-11617, EMD-22736, EMD-22732, EMD-11683, EMD-22532, EMD-22910, EMD-22907, EMD-30492, EMD-22838, EMD-22823, EMD-22821, EMD-22833, EMD-22160, EMD-22831, EMD-22835, EMD-22822, EMD-22824, EMD-22832, EMD-22834, EMD-22825, EMD-22836, EMD-22826, EMD-11719, EMD-11639, EMD-22837, EMD-30484, EMD-22729, EMD-22731, EMD-22734, EMD-22735, EMD-22737, EMD-22730, EMD-11145, EMD-11144, EMD-11526, EMD-22534, EMD-30660, EMD-22950, EMD-30325, EMD-30488, EMD-30642, EMD-30641, EMD-30649, EMD-30705, EMD-30703, EMD-30702, EMD-30635, EMD-11616, EMD-30654, EMD-30651, EMD-22515, EMD-12231, EMD-23156, EMD-23064, EMD-23065, EMD-12229, EMD-23094, EMD-23095, EMD-23097, EMD-12230, EMD-23873, EMD-23876, EMD-23872, EMD-23875, EMD-23898, EMD-23018, EMD-12587, EMD-11981, EMD-12586, EMD-12585, EMD-11812, EMD-23279, EMD-23277, EMD-30482, EMD-30486, EMD-30483, EMD-30701, EMD-23694, EMD-23693, EMD-23697, EMD-23718, EMD-23696, EMD-31048, EMD-23553, EMD-23593, EMD-30892, EMD-30890, EMD-23557, EMD-30891, EMD-23559, EMD-23558, EMD-23552, EMD-23010, EMD-23555, EMD-23547, EMD-23595, EMD-23598, EMD-23612, EMD-23554, EMD-30893, EMD-23597, EMD-23400, EMD-23550, EMD-23596, EMD-23549, EMD-30894, EMD-23546, EMD-23246, EMD-30514, EMD-30524, EMD-30519, EMD-30516, EMD-30515, EMD-30518, EMD-30513, EMD-30521, EMD-30530, EMD-30531, EMD-30517, EMD-30520, EMD-30523, EMD-30529, EMD-23248, EMD-30522, EMD-30512, EMD-12284, EMD-23166, EMD-23165, EMD-23167, EMD-31014, EMD-24320, EMD-24318, EMD-12084, EMD-24255, EMD-12085, EMD-12086, EMD-24256, EMD-12082, EMD-12083, EMD-24347, EMD-24257, EMD-24097, EMD-23915, EMD-23982, EMD-23983, EMD-23984, EMD-30982, EMD-30983, EMD-22750, EMD-31779, EMD-31773, EMD-31762, EMD-31783, EMD-31778, EMD-31771, EMD-31786, EMD-31780, EMD-31761, EMD-31782, EMD-24787, EMD-31760, EMD-31775, EMD-31776, EMD-31781, EMD-22748, EMD-24504, EMD-31769, EMD-31764, EMD-31763, EMD-31798, EMD-31767, EMD-31768, EMD-24786, EMD-31770, EMD-31772, EMD-31777, EMD-24236, EMD-23499, EMD-12280, EMD-12279, EMD-12278, EMD-30416, EMD-12274, EMD-12283, EMD-12276, EMD-12282, EMD-12275, EMD-12281, EMD-12277, EMD-30326, EMD-23012, EMD-30999, EMD-23489, EMD-23490, EMD-23011, EMD-23127, EMD-23125, EMD-30998, EMD-13190, EMD-30993, EMD-23695, EMD-22997, EMD-22993, EMD-23506, EMD-23507, EMD-23548, EMD-23556, EMD-23599, EMD-23594, EMD-31069, EMD-31074, EMD-24708, EMD-31639, EMD-24106, EMD-30915, EMD-30921, EMD-30918, EMD-24105, EMD-30503, EMD-31071, EMD-31070, EMD-31072, EMD-31637, EMD-24262, EMD-12777, EMD-31051, EMD-30487, EMD-30669, EMD-31047, EMD-31050, EMD-30670, EMD-31052, EMD-22254, EMD-24078, EMD-24319, EMD-23126
Evidence: physical interaction evidence used in manual assertion (ECO:0000353); intact:EBI-25495631
References: PMID 32075877, PMID 31987001, PMID 32155444, PMID 15479853, PMID 32015508, PMID 32225176, PMID 33493182, PMID 34321669

Complex: SARS-CoV-2 cleaved Spike protein complex
Complex Portal accession: CPX-5682

Spike protein complex of the SARS-CoV-2 coronavirus that binds to human receptor ACE2 (Q9BYF1). May also bind CLEC4M/DC-SIGNR (Q9H2X3) (by homology from SARS-CoV-S (CPX-5694)). Cell entry via binding of Spike to the ACE2 receptor (CPX-5683) relies on two proteolytic cleavage events facilitated by host proteases, such as furin (P09958) and TMPRSS2 (O15393): the first cleavage occurs at the S1/S2 site, the second at the S2' site. Cleavage at the S1/S2 site can occur prior to exit from an infected cell or once bound to ACE2 on the surface of a new host cell. Cleavage at the S2' site occurs only on the surface of the new host cell. While furin is active in the Golgi and on the plasma membrane and can cleave Spike at both cleavage sites, TMPRSS2 only facilitates S2' cleavage on the plasma membrane. While cleaved Spike greatly enhances viral entry into the host cell, it is not strictly required for infection and not all Spike complexes on the viral surface are cleaved (CPX-7042). Alternatively, virions can enter the cell via the endosomal pathway and the use of an alternative protease, e.g. cathepsin L (P07711). Some variants of Spike carry mutations in the furin cleavage site that increases the proportion of cleaved Spike complexes which is linked to a higher infectivity of these variants.

Properties: The Spike protein (CPX-7042) is cleaved by a host protease, e.g. furin (P09958), into S1 and S2 chains at the sequence motif R-X-R/K-R, where X can be any amino acid residue. The cleavage alters the conformation of Spike and, once bound to the host cell via its receptor ACE2 (CPX-5683), an S2' cleavage site is exposed to a second host protease, e.g. TMPRSS2 (O15393), on the cell surface of a new host cell. This second cleavage exposes a run of hydrophobic amino acids in S2 that rapidly buries itself in the host cell membrane. Next, the S1 domains appear to spontaneously dissociate from the complex while the S1/S2-S2' fragment remains an integral par of this complex. This allows the tightly packed S2 trimer to stretch out into a long central three-stranded coiled-coil which subsequently folds back onto itself to form a six-helix bundle structure. Acting like a SNARE complex, this forces the viral and cell membranes to fuse.

Gene Ontology: membrane (GO:0016020); membrane fusion (GO:0061025); receptor-mediated virion attachment to host cell (GO:0046813); viral envelope (GO:0019031); positive regulation of viral entry into host cell (GO:0046598); host cell surface receptor binding (GO:0046789)